Data on one enzyme class from the literature (BRENDA) (part 1 of 2)
Reaction: primary alcohol + acceptor = aldehyde + reduced acceptor
Substrates and products in Flavobacterium sp.: 1-decanol + acceptor -> n-decanal + reduced acceptor [Kawai 1985]; 1-dodecanol + acceptor -> n-dodecanal + reduced acceptor [Kawai 1985, Yamanaka 1989b]; 1-hexadecanol + acceptor -> n-hexadecanal + reduced acceptor [Kawai 1985]; 1-nonanol + acceptor -> n-nonanal + reduced acceptor [Kawai 1985]; 1-octanol + acceptor -> n-octanal + reduced acceptor [Kawai 1985, Yamanaka 1989b]; 1-tetradecanol + acceptor -> n-tetradecanal + reduced acceptor [Kawai 1985]; acetaldehyde + acceptor + H2O -> acetic acid + reduced acceptor [Kawai 1985, Yamanaka 1989b]; aliphatic aldehyde + acceptor + H2O -> carboxylic acid + reduced acceptor (products of enzymatic reaction from corresponding alcohols, overview: C-4 to C-7) [Kawai 1985]; butanal + acceptor + H2O -> butanoic acid + reduced acceptor [Kawai 1985]; detergents + acceptor -> ? (overview: Triton X-100, Tween 40, Tween 60, Brij 35, Epan 410 to 785) [Kawai 1985]; formaldehyde + acceptor + H2O -> formate + reduced acceptor [Kawai 1985]; heptanal + acceptor + H2O -> heptanoic acid + reduced acceptor [Kawai 1985]; hexanal + acceptor + H2O -> hexanoic acid + reduced acceptor [Kawai 1985]; the enzyme shows no activity toward diglycolic acid, tetraethylene glycol dicarboxylic acid, methoxyacetic acid or ethoxyacetic acid [Kawai 1985]; pentanal + acceptor + H2O -> pentanoic acid + reduced acceptor [Kawai 1985]; polyethylene glycol + acceptor -> ? (ubiquinone possible physiological acceptor) [Kawai 1985]; primary alcohol + acceptor -> aldehyde + reduced acceptor (2,6-dichlorophenolindophenol is the acceptor in vitro) [Kawai 1985, Kawai 1983, Kawai 1980, Yamanaka 1989a, Yamanaka 1989b, Kawai 1986]; primary alcohol + acceptor -> aldehyde + reduced acceptor (coenzyme Q1 and Q2 can act as acceptors) [Kawai 1985, Yamanaka 1989b]; primary alcohol + acceptor -> aldehyde + reduced acceptor (overview: C-2 to C-16) [Kawai 1985]; propanal + acceptor + H2O -> propionic acid + reduced acceptor [Kawai 1985]; polyethylene glycol + acceptor -> ? [Kawai 1983, Yamanaka 1989b, Kawai 1986]; tetraethylene glycol + acceptor -> tetraethylene glycol aldehyde + reduced acceptor (product: a 2,4-dinitrophenylhydrazine-positive compound from tetraethylene glycol, tetrazolium blue, dimethylbenzaldehyde, 3-methyl-2-benzothiazolinonehydrazone hydrochloride and p-nitrophenylhydrazine are also present in the reaction mixture) [Kawai 1983]; 1-heptanol + acceptor -> n-heptanal + reduced acceptor [Kawai 1980]; 1-hexanol + acceptor -> n-hexanal + reduced acceptor [Kawai 1980, Yamanaka 1989b]
Substrates and products in Flavobacterium sp.: diols + acceptor -> dialdehydes + reduced acceptor (except ethylene glycol, 1,2-and 1,3-propenediol) [Kawai 1980, Yamanaka 1989b]; diols + acceptor -> dialdehydes + reduced acceptor (diethylene glycol and triethylene glycol are only poor substrates) [Kawai 1980, Yamanaka 1989b]; PEG-1000 + acceptor -> ? [Kawai 1980, Yamanaka 1989a, Yamanaka 1989b]; PEG-20000 + acceptor -> ? [Kawai 1980, Yamanaka 1989a, Yamanaka 1989b]; PEG-400 + acceptor -> ? [Kawai 1980, Yamanaka 1989a, Yamanaka 1989b]; PEG-4000 + acceptor -> ? [Kawai 1980, Yamanaka 1989a, Yamanaka 1989b]; PEG-6000 + acceptor -> ? (most active substrate of all PEGs) [Kawai 1980, Yamanaka 1989b]; polyethylene glycol + acceptor -> ? (first and main step in aerobic PEG-metabolism) [Kawai 1980, Yamanaka 1989a]; primary alcohol + acceptor -> aldehyde + reduced acceptor (ethanol is only a poor substrate) [Kawai 1980]; primary alcohol + acceptor -> aldehyde + reduced acceptor (methanol, glycerol, secondary alcohols and sugar alcohols are no substrates) [Kawai 1980, Yamanaka 1989b]; tetraethylene glycol + acceptor -> tetraethylene glycol aldehyde + reduced acceptor [Kawai 1980, Yamanaka 1989b]; PEG-200 + acceptor -> ? [Yamanaka 1989a, Yamanaka 1989b]; PEG-300 + acceptor -> ? [Yamanaka 1989a, Yamanaka 1989b]; PEG-6000 + acceptor -> ? [Yamanaka 1989a]; polyethylene glycol + acceptor -> ? (constitutive quinoprotein enzyme, enzyme of Flavobacterium sp. No.203 inductive) [Yamanaka 1989a]; 2-carboxybenzaldehyde + acceptor -> 2-carboxybenzoic acid + reduced acceptor [Yamanaka 1989b]; aliphatic aldehyde + acceptor + H2O -> carboxylic acid + reduced acceptor (C-3 to C-7) [Yamanaka 1989b]; aromatic alcohol + acceptor -> aromatic aldehyde + reduced acceptor [Yamanaka 1989b]; aromatic aldehyde + acceptor + H2O -> aromatic carboxylic acid + reduced acceptor [Yamanaka 1989b]; benzaldehyde + acceptor + H2O -> benzoic acid + reduced acceptor [Yamanaka 1989b]; benzyl alcohol + acceptor -> benzaldehyde + reduced acceptor [Yamanaka 1989b]; beta-phenethyl alcohol + acceptor -> beta-phenethyl aldehyde + reduced acceptor [Yamanaka 1989b]; cinnamyl alcohol + acceptor -> cinnamyl aldehyde + reduced acceptor [Yamanaka 1989b]; diethyleneglycol monoethylether -> ? [Yamanaka 1989b]; diols + acceptor -> dialdehydes + reduced acceptor (overview: with primary alcoholic groups) [Yamanaka 1989b]; ethylene glycol monoethylether -> ? [Yamanaka 1989b]; ethyleneglycol monophenylether -> ? [Yamanaka 1989b]
Substrates and products in Flavobacterium sp.: ethyleneglycolmono-n-butylether -> ? [Yamanaka 1989b]; the enzyme shows no activity toward ethylene glycol, glycerol, secondary alcohols and sugar alcohols [Yamanaka 1989b]; primary alcohol + acceptor -> aldehyde + reduced acceptor (C-3 to C-12) [Yamanaka 1989b]; trans-cinnamaldehyde + acceptor -> trans-cinnamic acid + reduced acceptor [Yamanaka 1989b]; vanillin aldehyde + acceptor + H2O -> vanillic acid + reduced acceptor [Yamanaka 1989b]; vannilyl alcohol + acceptor -> vannilyl aldehyde + reduced acceptor [Yamanaka 1989b]
Cofactors in Flavobacterium sp.: 2,6-dichlorophenolindophenol (electron acceptor) [Kawai 1985, Kawai 1983, Kawai 1980, Yamanaka 1989a, Yamanaka 1989b, Kawai 1986]; coenzyme Q1 (electron acceptor) [Kawai 1985, Yamanaka 1989b]; coenzyme Q2 (electron acceptor) [Kawai 1985, Yamanaka 1989b]; phenazine methosulfate, ferricyanide, cytochrome c, nitroblue tetrazolium and 3-(4,5-dimethyl-2-thiazolyl)-2,5-diphenyl-2H-tetrazolium bromide do not serve as electron acceptors [Kawai 1985]; ubiquinone (in vivo electron acceptor) [Kawai 1985]; nitroblue tetrazolium, cytochrome c, ferricyanide, NADP+, NAD+, and coenzyme Q6 and Q10 do not serve as electron acceptors [Yamanaka 1989b]; pyrroloquinoline quinone (prosthetic group, noncovalently bound to the enzyme) [Yamanaka 1989b]
Metals and ions in Flavobacterium sp.: no metal ion requirement [Kawai 1980, Yamanaka 1989a]; potassium phosphate [Kawai 1980]
Activators (+) in Flavobacterium sp.: phenazine methosulfate (has no effect on reduction of dichlorophenolindophenol) [Kawai 1985]; pyrroloquinoline quinone (not covalently bound) [Kawai 1985]; phenazine methosulfate (activation, accelerates dichlorophenolindophenol reduction) [Yamanaka 1989a]; pyrroloquinoline quinone [Yamanaka 1989b]; phenazine methosulfate (mediator to dichlorophenolindophenol reduction) [Kawai 1986]
Inhibitors (-) in Flavobacterium sp.: 1,4-benzoquinone (competitive to 2,6-dichlorophenolindophenol) [Kawai 1985]; hydrazine [Kawai 1985]; hydroxylamine [Kawai 1985]; Semicarbazide [Kawai 1985]; Cd2+ [Kawai 1980, Yamanaka 1989b]; Co2+ [Kawai 1980, Yamanaka 1989b]; Cu2+ (at 1 mM) [Kawai 1980]; Fe3+ [Kawai 1980, Yamanaka 1989b]; Hg2+ (at 1 mM) [Kawai 1980]; Mn2+ [Kawai 1980, Yamanaka 1989b]; monoiodoacetate [Kawai 1980]; Ni2+ [Kawai 1980, Yamanaka 1989b]; p-chloromercuribenzoate (no inhibition with 2-mercaptoethanol) [Kawai 1980]; Pb2+ [Kawai 1980]; Zn2+ [Kawai 1980]; 1,4-benzoquinone (at 0.02-0.05 mM, strong inhibitor; competitive to 2,6-dichlorophenolindophenol) [Yamanaka 1989a]; 1,4-benzoquinone (at 0.01-1 mM inhibitor; competitive to 2,6-dichlorophenolindophenol) [Yamanaka 1989b]; arsenite [Yamanaka 1989b]; Cu2+ (at 1 mM; competitive) [Yamanaka 1989b]; Hg2+ (at 1 mM; competitive) [Yamanaka 1989b]; hydrazine (weak) [Yamanaka 1989b]; hydroxylamine (weak) [Yamanaka 1989b]; monoiodoacetate (weak) [Yamanaka 1989b]; p-chloromercuribenzoate [Yamanaka 1989b]; Semicarbazide (weak) [Yamanaka 1989b]
KM in Flavobacterium sp.: 0.14 mM for n-Butyraldehyde (with 2,6-dichlorophenolindophenol) [Kawai 1985]; 0.14 mM for PEG-6000 (with 2,6-dichlorophenolindophenol) [Kawai 1985]; 3 mM for PEG-6000 [Kawai 1980]; 10 mM for Tetraethylene glycol [Kawai 1980]; 1 mM for PEG-400 [Yamanaka 1989b]; 1.7 mM for PEG-1000 [Yamanaka 1989b]; 2.8 mM for PEG-4000 [Yamanaka 1989b]; 5.9 mM for PEG-6000 [Yamanaka 1989b]
Specific activity in Flavobacterium sp.: 1.2 µmol/min/mg (mixed culture) [Kawai 1980, Yamanaka 1989a]; 0.035 µmol/min/mg (strain No. 203, crude extract) [Yamanaka 1989a]; 2.68 µmol/min/mg (strain No. 203, purified enzyme) [Yamanaka 1989a]; 2.59 µmol/min/mg [Yamanaka 1989b]; 0.001 µmol/min/mg (PEG-6000) [Kawai 1986]; 0.003 µmol/min/mg (PEG-400) [Kawai 1986]; 0.004 µmol/min/mg (valeraldehyde, mixed culture) [Kawai 1986]; 0.023 µmol/min/mg (PEG 6000, mixed culture) [Kawai 1986]; 0.029 µmol/min/mg (valeraldehyde) [Kawai 1986]; 0.156 µmol/min/mg (PEG-400, mixed culture) [Kawai 1986]
Localisation in Flavobacterium sp.: periplasm [Kawai 1985]; membrane [Yamanaka 1989a, Yamanaka 1989b]
Subunits in Flavobacterium sp.: tetramer (4 * 60000, mixed culture of Flavobacterium sp. and Pseudomonas sp., SDS-PAGE) [Kawai 1980]; tetramer (4 * 57000, Flavobacterium sp. No.203, SDS-PAGE) [Yamanaka 1989b]
Molecular weight in Flavobacterium sp.: 60000 Da (4 * 60000, mixed culture of Flavobacterium sp. and Pseudomonas sp., SDS-PAGE) [Kawai 1980]; 240000 Da (mixed culture of Flavobacterium sp. and Pseudomonas sp., gel filtration) [Kawai 1980]; 57000 Da (4 * 57000, Flavobacterium sp. No.203, SDS-PAGE) [Yamanaka 1989b]; 220000 Da (strain No.203, gel filtration) [Yamanaka 1989b]
pH optimum in Flavobacterium sp.: 8 (toward PEG-6000 at a concentration of 5 mM) [Kawai 1980]; 7.5-8 [Yamanaka 1989b]; 8 [Yamanaka 1989b]
pH range in Flavobacterium sp.: 7-9 (about half-maximal activity at pH 7.0 and 9.0) [Kawai 1980]; 6.5-8.5 (about 75% of maximal activity at pH 6.5 and pH 8.5) [Yamanaka 1989b]
Temperature optimum in Flavobacterium sp.: 60 °C [Kawai 1980]; 40 °C [Yamanaka 1989b]
Temperature range in Flavobacterium sp.: 35-70 °C (66% of maximal activity at 35°C and 70°C) [Kawai 1980]; 18-50 °C (about half-maximal activity at 18°C and 50°C) [Yamanaka 1989b]
pH stability in Flavobacterium sp.: 7 (40% loss of activity at 5°C after 12 h) [Kawai 1980]; 7.5-9 (stable at 5°C for 12 h) [Kawai 1980]; 10 (40% loss of activity at 5°C after 12 h) [Kawai 1980]; 7-8 (stable) [Yamanaka 1989b]
Thermal stability in Flavobacterium sp.: 35 °C (stable below) [Kawai 1980]; 60 °C (94% loss of activity after 15 min at pH 8.0, the inicial velocity of 2,6-dichlorophenolindophenol reduction increases at temperatures up to around 60°C and rapidly declines at those above 60°C) [Kawai 1980]; 40 °C (stable below) [Yamanaka 1989b]; 60 °C (78% loss of activity) [Yamanaka 1989b]
Purification in Flavobacterium sp.: mixed culture, using precipitation with ammonium sulfate, solubilization with laurylbetaine and chromatography with diethylamino-ethyl-cellulose, hydroxylapatite and Sephadex G-200 [Kawai 1980]; strain No. 203, by precipitation with ammonium sulfate, solubilization with benzalkonium chloride, chromatography with DEAE-Toyopearl 650M and hydroxylapatite and gel filtration on Toyopearl HW-55 [Yamanaka 1989b]
Substrates and products in Pseudomonas sp.: 1-decanol + acceptor -> n-decanal + reduced acceptor [Kawai 1985]; 1-dodecanol + acceptor -> n-dodecanal + reduced acceptor [Kawai 1985]; 1-hexadecanol + acceptor -> n-hexadecanal + reduced acceptor [Kawai 1985]; 1-nonanol + acceptor -> n-nonanal + reduced acceptor [Kawai 1985]; 1-octanol + acceptor -> n-octanal + reduced acceptor [Kawai 1985]; 1-tetradecanol + acceptor -> n-tetradecanal + reduced acceptor [Kawai 1985]; acetaldehyde + acceptor + H2O -> acetic acid + reduced acceptor [Kawai 1985]; aliphatic aldehyde + acceptor + H2O -> carboxylic acid + reduced acceptor (products of enzymatic reaction from corresponding alcohols, overview: C-4 to C-7) [Kawai 1985]; butanal + acceptor + H2O -> butanoic acid + reduced acceptor [Kawai 1985]; detergents + acceptor -> ? (overview: Triton X-100, Tween 40, Tween 60, Brij 35, Epan 410 to 785) [Kawai 1985]; formaldehyde + acceptor + H2O -> formate + reduced acceptor [Kawai 1985]; heptanal + acceptor + H2O -> heptanoic acid + reduced acceptor [Kawai 1985]; hexanal + acceptor + H2O -> hexanoic acid + reduced acceptor [Kawai 1985]; the enzyme shows no activity toward diglycolic acid, tetraethylene glycol dicarboxylic acid, methoxyacetic acid or ethoxyacetic acid [Kawai 1985]; pentanal + acceptor + H2O -> pentanoic acid + reduced acceptor [Kawai 1985]; polyethylene glycol + acceptor -> ? (ubiquinone possible physiological acceptor) [Kawai 1985]; primary alcohol + acceptor -> aldehyde + reduced acceptor (2,6-dichlorophenolindophenol is the acceptor in vitro) [Kawai 1985, Kawai 1983, Kawai 1980, Yamanaka 1989a, Kawai 1986]; primary alcohol + acceptor -> aldehyde + reduced acceptor (coenzyme Q1 and Q2 can act as acceptors) [Kawai 1985]; primary alcohol + acceptor -> aldehyde + reduced acceptor (overview: C-2 to C-16) [Kawai 1985]; propanal + acceptor + H2O -> propionic acid + reduced acceptor [Kawai 1985]; polyethylene glycol + acceptor -> ? [Kawai 1983, Kawai 1986]; tetraethylene glycol + acceptor -> tetraethylene glycol aldehyde + reduced acceptor (product: a 2,4-dinitrophenylhydrazine-positive compound from tetraethylene glycol, tetrazolium blue, dimethylbenzaldehyde, 3-methyl-2-benzothiazolinonehydrazone hydrochloride and p-nitrophenylhydrazine are also present in the reaction mixture) [Kawai 1983]; 1-heptanol + acceptor -> n-heptanal + reduced acceptor [Kawai 1980]; 1-hexanol + acceptor -> n-hexanal + reduced acceptor [Kawai 1980]; diols + acceptor -> dialdehydes + reduced acceptor (except ethylene glycol, 1,2-and 1,3-propenediol) [Kawai 1980]
Substrates and products in Pseudomonas sp.: diols + acceptor -> dialdehydes + reduced acceptor (diethylene glycol and triethylene glycol are only poor substrates) [Kawai 1980]; PEG-1000 + acceptor -> ? [Kawai 1980, Yamanaka 1989a]; PEG-20000 + acceptor -> ? [Kawai 1980, Yamanaka 1989a]; PEG-400 + acceptor -> ? [Kawai 1980, Yamanaka 1989a]; PEG-4000 + acceptor -> ? [Kawai 1980, Yamanaka 1989a]; PEG-6000 + acceptor -> ? (most active substrate of all PEGs) [Kawai 1980]; polyethylene glycol + acceptor -> ? (first and main step in aerobic PEG-metabolism) [Kawai 1980, Yamanaka 1989a]; primary alcohol + acceptor -> aldehyde + reduced acceptor (ethanol is only a poor substrate) [Kawai 1980]; primary alcohol + acceptor -> aldehyde + reduced acceptor (methanol, glycerol, secondary alcohols and sugar alcohols are no substrates) [Kawai 1980]; tetraethylene glycol + acceptor -> tetraethylene glycol aldehyde + reduced acceptor [Kawai 1980]; PEG-200 + acceptor -> ? [Yamanaka 1989a]; PEG-300 + acceptor -> ? [Yamanaka 1989a]; PEG-6000 + acceptor -> ? [Yamanaka 1989a]
Cofactors in Pseudomonas sp.: 2,6-dichlorophenolindophenol (electron acceptor) [Kawai 1985, Kawai 1983, Kawai 1980, Yamanaka 1989a, Kawai 1986]; coenzyme Q1 (electron acceptor) [Kawai 1985]; coenzyme Q2 (electron acceptor) [Kawai 1985]; phenazine methosulfate, ferricyanide, cytochrome c, nitroblue tetrazolium and 3-(4,5-dimethyl-2-thiazolyl)-2,5-diphenyl-2H-tetrazolium bromide do not serve as electron acceptors [Kawai 1985]; ubiquinone (in vivo electron acceptor) [Kawai 1985]
Metals and ions in Pseudomonas sp.: no metal ion requirement [Kawai 1980, Yamanaka 1989a]; potassium phosphate [Kawai 1980]; Ca2+ (30% activation, Pseudomonas sp. strain No. 101) [Yamanaka 1989a]
Activators (+) in Pseudomonas sp.: phenazine methosulfate (has no effect on reduction of dichlorophenolindophenol) [Kawai 1985]; pyrroloquinoline quinone (not covalently bound) [Kawai 1985]; ethylamine (30% activation, Pseudomonas sp. strain No. 43) [Yamanaka 1989a]; methylamine (30% activation, Pseudomonas sp. strain No. 43) [Yamanaka 1989a]; phenazine methosulfate (activation, accelerates dichlorophenolindophenol reduction) [Yamanaka 1989a]; phenazine methosulfate (mediator to dichlorophenolindophenol reduction) [Kawai 1986]
Inhibitors (-) in Pseudomonas sp.: 1,4-benzoquinone (competitive to 2,6-dichlorophenolindophenol) [Kawai 1985]; hydrazine [Kawai 1985]; hydroxylamine [Kawai 1985]; Semicarbazide [Kawai 1985]; Cd2+ [Kawai 1980]; Co2+ [Kawai 1980]; Cu2+ (at 1 mM) [Kawai 1980]; Fe3+ [Kawai 1980]; Hg2+ (at 1 mM) [Kawai 1980]; Mn2+ [Kawai 1980]; monoiodoacetate [Kawai 1980]; Ni2+ [Kawai 1980]; p-chloromercuribenzoate (no inhibition with 2-mercaptoethanol) [Kawai 1980]; Pb2+ [Kawai 1980]; Zn2+ [Kawai 1980]; 1,4-benzoquinone (at 0.02-0.05 mM, strong inhibitor; competitive to 2,6-dichlorophenolindophenol) [Yamanaka 1989a]
KM in Pseudomonas sp.: 0.14 mM for n-Butyraldehyde (with 2,6-dichlorophenolindophenol) [Kawai 1985]; 0.14 mM for PEG-6000 (with 2,6-dichlorophenolindophenol) [Kawai 1985]; 3 mM for PEG-6000 [Kawai 1980]; 10 mM for Tetraethylene glycol [Kawai 1980]
Specific activity in Pseudomonas sp.: 1.2 µmol/min/mg (mixed culture) [Kawai 1980, Yamanaka 1989a]; 0.028 µmol/min/mg (strain No. 43) [Yamanaka 1989a]; 0.164 µmol/min/mg (strain No. 103) [Yamanaka 1989a]; 0.004 µmol/min/mg (valeraldehyde, mixed culture) [Kawai 1986]; 0.023 µmol/min/mg (PEG 6000, mixed culture) [Kawai 1986]; 0.156 µmol/min/mg (PEG-400, mixed culture) [Kawai 1986]
Localisation in Pseudomonas sp.: periplasm [Kawai 1985]; membrane [Yamanaka 1989a]
Subunits in Pseudomonas sp.: tetramer (4 * 60000, mixed culture of Flavobacterium sp. and Pseudomonas sp., SDS-PAGE) [Kawai 1980]
Molecular weight in Pseudomonas sp.: 60000 Da (4 * 60000, mixed culture of Flavobacterium sp. and Pseudomonas sp., SDS-PAGE) [Kawai 1980]; 240000 Da (mixed culture of Flavobacterium sp. and Pseudomonas sp., gel filtration) [Kawai 1980]
pH optimum in Pseudomonas sp.: 8 (toward PEG-6000 at a concentration of 5 mM) [Kawai 1980]
pH range in Pseudomonas sp.: 7-9 (about half-maximal activity at pH 7.0 and 9.0) [Kawai 1980]
Temperature optimum in Pseudomonas sp.: 60 °C [Kawai 1980]
Temperature range in Pseudomonas sp.: 35-70 °C (66% of maximal activity at 35°C and 70°C) [Kawai 1980]
pH stability in Pseudomonas sp.: 7 (40% loss of activity at 5°C after 12 h) [Kawai 1980]; 7.5-9 (stable at 5°C for 12 h) [Kawai 1980]; 10 (40% loss of activity at 5°C after 12 h) [Kawai 1980]
Thermal stability in Pseudomonas sp.: 35 °C (stable below) [Kawai 1980]; 60 °C (94% loss of activity after 15 min at pH 8.0, the inicial velocity of 2,6-dichlorophenolindophenol reduction increases at temperatures up to around 60°C and rapidly declines at those above 60°C) [Kawai 1980]
Purification in Pseudomonas sp.: mixed culture, using precipitation with ammonium sulfate, solubilization with laurylbetaine and chromatography with diethylamino-ethyl-cellulose, hydroxylapatite and Sephadex G-200 [Kawai 1980]
Substrates and products in Sphingopyxis terrae: 1-heptanol + acceptor -> n-heptanal + reduced acceptor [Sugimoto 2001]; 1-hexanol + acceptor -> n-hexanal + reduced acceptor [Sugimoto 2001, Ohta 2006]; 1-propanol + 2,6-dichloro-phenolindophenol <=> propanal + reduced 2,6-dichloro-phenolindophenol [Sugimoto 2001]; aromatic alcohol + acceptor -> aromatic aldehyde + reduced acceptor [Sugimoto 2001]; benzyl alcohol + acceptor -> benzaldehyde + reduced acceptor (benzyl alcohol is the best substrate) [Sugimoto 2001]; PEG-1000 + acceptor -> ? [Sugimoto 2001]; PEG-300 + acceptor -> ? [Sugimoto 2001]; PEG-400 + acceptor -> ? [Sugimoto 2001]; PEG-6000 + acceptor -> ? [Sugimoto 2001]; polyethylene glycol + acceptor -> ? [Sugimoto 2001]; primary alcohol + acceptor -> aldehyde + reduced acceptor [Sugimoto 2001, Ohta 2006]; tetraethylene glycol + acceptor -> tetraethylene glycol aldehyde + reduced acceptor [Sugimoto 2001]; tetraethyleneglycol monoethyl ether -> ? [Sugimoto 2001]; benzyl alcohol + acceptor -> benzaldehyde + reduced acceptor [Ohta 2006]; tetraethylene glycol + 2,6-dichlorophenolindophenol <=> tetraethylene glycol aldehyde + reduced 2,6-dichlorophenolindophenol [Ohta 2006]; PEG-4000 + acceptor -> ? [Tani 2007]; PEG-6000 + acceptor -> ? (Sphingopyxis terrae can grow on PEG-20000) [Tani 2007]
Cofactors in Sphingopyxis terrae: FAD [Sugimoto 2001]
KM in Sphingopyxis terrae: 0.4 mM for 1-Heptanol [Sugimoto 2001]; 0.5 mM for 1-Hexanol [Sugimoto 2001]; 0.6 mM for benzyl alcohol [Sugimoto 2001]; 0.7 mM for PEG-400 [Sugimoto 2001]; 0.8 mM for PEG-300 [Sugimoto 2001]; 1.6 mM for PEG-1000 [Sugimoto 2001]; 2.4 mM for PEG-6000 [Sugimoto 2001]; 4.2 mM for tetraethylene glycol-monoethyl ether [Sugimoto 2001]; 6.6 mM for 1-propanol [Sugimoto 2001]; 14 mM for Tetraethylene glycol [Sugimoto 2001]; 0.1 mM for benzyl alcohol (mutant C472A) [Ohta 2006]; 0.11 mM for benzyl alcohol (wild type) [Ohta 2006]; 0.44 mM for 1-Hexanol (mutant C472A) [Ohta 2006]; 0.44 mM for 1-Hexanol (mutant H467A) [Ohta 2006]; 0.45 mM for 1-Hexanol (wild type) [Ohta 2006]; 0.45 mM for 1-Hexanol (mutant N511H) [Ohta 2006]; 0.81 mM for benzyl alkohol (mutant H467A) [Ohta 2006]; 0.84 mM for benzyl alcohol (mutant N511H) [Ohta 2006]; 1 mM for PEG 1000 (mutant C382A) [Ohta 2006]; 1.1 mM for PEG 1000 (wild type) [Ohta 2006]; 1.1 mM for benzyl alcohol (mutant C297) [Ohta 2006]; 1.1 mM for PEG 1000 (mutant C379A) [Ohta 2006]; 1.1 mM for PEG 1000 (mutant H467A) [Ohta 2006]; 1.2 mM for benzyl alcohol (mutant C382A) [Ohta 2006]; 1.2 mM for PEG 1000 (mutant C472A) [Ohta 2006]; 1.2 mM for PEG 1000 (mutant N511H) [Ohta 2006]; 1.4 mM for benzyl alcohol (mutant C379A) [Ohta 2006]; 1.7 mM for 1-Hexanol (mutant C379A) [Ohta 2006]; 1.7 mM for 1-Hexanol (mutant C382A) [Ohta 2006]; 2.3 mM for PEG 6000 (mutant C472A) [Ohta 2006]; 2.3 mM for PEG 6000 (mutant N511H) [Ohta 2006]; 2.4 mM for PEG 6000 (wild type) [Ohta 2006]; 2.4 mM for PEG 6000 (mutant H467A) [Ohta 2006]; 2.5 mM for PEG 6000 (mutant C297) [Ohta 2006]; 2.5 mM for PEG 6000 (mutant C379A) [Ohta 2006]; 2.5 mM for PEG 6000 (mutant C382A) [Ohta 2006]; 6.7 mM for Tetraethylene glycol (wild type) [Ohta 2006]; 6.7 mM for Tetraethylene glycol (wild type enzyme, at pH 9.0, temperature not specified in the publication) [Ohta 2006]; 6.8 mM for Tetraethylene glycol (mutant H467A) [Ohta 2006]; 6.8 mM for Tetraethylene glycol (mutant enzyme H467A, at pH 9.0, temperature not specified in the publication) [Ohta 2006]; 6.9 mM for Tetraethylene glycol (mutant C472A) [Ohta 2006]; 6.9 mM for Tetraethylene glycol (mutant N511H) [Ohta 2006]; 6.9 mM for Tetraethylene glycol (mutant enzymes N511H and C472A, at pH 9.0, temperature not specified in the publication) [Ohta 2006]; 8.1 mM for Tetraethylene glycol (mutant C382A) [Ohta 2006]; 8.1 mM for Tetraethylene glycol (mutant enzyme C382A, at pH 9.0, temperature not specified in the publication) [Ohta 2006]
KM in Sphingopyxis terrae: 8.3 mM for Tetraethylene glycol (mutant C379A) [Ohta 2006]; 8.3 mM for Tetraethylene glycol (mutant enzyme C379A, at pH 9.0, temperature not specified in the publication) [Ohta 2006]
Localisation in Sphingopyxis terrae: membrane [Sugimoto 2001]
Subunits in Sphingopyxis terrae: dimer (2 * 58800, SDS-PAGE) [Sugimoto 2001]
Molecular weight in Sphingopyxis terrae: 58800 Da (2 * 58800, SDS-PAGE) [Sugimoto 2001]; 120000 Da (gel filtration) [Sugimoto 2001]
Cloning in Sphingopyxis terrae: gene cloned, sequenced and expressed in Escherichia coli [Sugimoto 2001]; expression in Escherichia coli for sequencing, gene is located a large plasmid, PEG genes have evolved in a plasmid-mediated manner [Tani 2007]
Purification in Sphingopyxis terrae: from a symbiotic mixed culture E-1, consisting of Sphingomonas terrae and a Rhizobium sp. [Sugimoto 2001]
Application in Sphingopyxis terrae: industry (microbiological degradation appears to be the only means to decompose this group of polymers) [Tani 2007]
Substrates and products in Ensifer sp. AS08: PEG-1000 + 2,6-dichloroindophenol -> ? (520% activity compared to PEG-mono-4-nonylphenyl ether, averaging 2 ethoxy units) [Liu 2013]; PEG-mono-4-nonylphenyl ether, averaging 10 ethoxy units + 2,6-dichloroindophenol -> ? (93% activity compared to PEG-mono-4-nonylphenyl ether, averaging 2 ethoxy units) [Liu 2013]; PEG-mono-4-nonylphenyl ether, averaging 2 ethoxy units + 2,6-dichloroindophenol -> ? (100% activity) [Liu 2013]
Cofactors in Ensifer sp. AS08: FAD [Liu 2013]
KM in Ensifer sp. AS08: 2.1 mM for PEG-mono-4-nonylphenyl ether, averaging 10 ethoxy units (wild type enzyme, in 0.1 M Tris-HCl buffer (pH 8.0), at 25°C) [Liu 2013]; 2.4 mM for PEG-mono-4-nonylphenyl ether, averaging 10 ethoxy units (mutant enzyme H465A, in 0.1 M Tris-HCl buffer (pH 8.0), at 25°C) [Liu 2013]; 2.5 mM for PEG-1000 (mutant enzyme H465A, in 0.1 M Tris-HCl buffer (pH 8.0), at 25°C) [Liu 2013]; 3.3 mM for PEG-1000 (wild type enzyme, in 0.1 M Tris-HCl buffer (pH 8.0), at 25°C) [Liu 2013]; 4.1 mM for PEG-mono-4-nonylphenyl ether, averaging 10 ethoxy units (mutant enzyme N90A, in 0.1 M Tris-HCl buffer (pH 8.0), at 25°C) [Liu 2013]; 4.5 mM for PEG-1000 (mutant enzyme N90A, in 0.1 M Tris-HCl buffer (pH 8.0), at 25°C) [Liu 2013]
kcat in Ensifer sp. AS08: 0.63 s-1 for PEG-1000 (mutant enzyme H465A, in 0.1 M Tris-HCl buffer (pH 8.0), at 25°C) [Liu 2013]; 1.3 s-1 for PEG-mono-4-nonylphenyl ether, averaging 10 ethoxy units (mutant enzyme H465A, in 0.1 M Tris-HCl buffer (pH 8.0), at 25°C) [Liu 2013]; 5.5 s-1 for PEG-mono-4-nonylphenyl ether, averaging 10 ethoxy units (mutant enzyme N90A, in 0.1 M Tris-HCl buffer (pH 8.0), at 25°C) [Liu 2013]; 8.4 s-1 for PEG-1000 (mutant enzyme N90A, in 0.1 M Tris-HCl buffer (pH 8.0), at 25°C) [Liu 2013]; 11 s-1 for PEG-mono-4-nonylphenyl ether, averaging 10 ethoxy units (wild type enzyme, in 0.1 M Tris-HCl buffer (pH 8.0), at 25°C) [Liu 2013]; 12 s-1 for PEG-1000 (wild type enzyme, in 0.1 M Tris-HCl buffer (pH 8.0), at 25°C) [Liu 2013]
kcat/KM in Ensifer sp. AS08: 0.24 mM-1 s-1 for PEG-1000 (mutant enzyme H465A, in 0.1 M Tris-HCl buffer (pH 8.0), at 25°C) [Liu 2013]; 0.54 mM-1 s-1 for PEG-mono-4-nonylphenyl ether, averaging 10 ethoxy units (mutant enzyme H465A, in 0.1 M Tris-HCl buffer (pH 8.0), at 25°C) [Liu 2013]; 1.3 mM-1 s-1 for PEG-mono-4-nonylphenyl ether, averaging 10 ethoxy units (mutant enzyme N90A, in 0.1 M Tris-HCl buffer (pH 8.0), at 25°C) [Liu 2013]; 1.9 mM-1 s-1 for PEG-1000 (mutant enzyme N90A, in 0.1 M Tris-HCl buffer (pH 8.0), at 25°C) [Liu 2013]; 3.6 mM-1 s-1 for PEG-1000 (wild type enzyme, in 0.1 M Tris-HCl buffer (pH 8.0), at 25°C) [Liu 2013]; 5.2 mM-1 s-1 for PEG-mono-4-nonylphenyl ether, averaging 10 ethoxy units (wild type enzyme, in 0.1 M Tris-HCl buffer (pH 8.0), at 25°C) [Liu 2013]
Variants in Ensifer sp. AS08: H465A (the mutant shows no significant change in affinity toward substrates, but the apparent kcat values decrease to approximately 1/20 of the apparent kcat value of the wild type enzyme) [Liu 2013]; H465A/N507A (inactive) [Liu 2013]; N507A (inactive) [Liu 2013]; N509A (the mutant shows the less kcat values toward NPEOav10 than toward PEG-1000) [Liu 2013]; N90A (the mutant shows the less kcat values toward NPEOav10 than toward PEG-1000) [Liu 2013]
Cloning in Ensifer sp. AS08: mutant enzymes are expressed in Escherichia coli BL21(DE3)(pLysS) cells [Liu 2013]
Purification in Ensifer sp. AS08: Ni-NTA affinity chromatography [Liu 2013]

Enzyme: EC 1.1.99.20: alkan-1-ol dehydrogenase (acceptor).
Class: Oxidoreductases > Acting on the CH-OH group of donors > With unknown physiological acceptors
Synonyms: alkan-1-ol dehydrogenase, alkan-1-ol:acceptor oxidoreductase, dehydrogenase, polyethylene glycol, ethoxy chain nonylphenol dehydrogenase, NPEO-DH, PEG-DH, PEGDH, polyethylene glycol dehydrogenase
KEGG pathways: Fatty acid degradation; Pyruvate metabolism
MetaCyc pathways: octane oxidation
Protein in Flavobacterium sp.: synergistic mixed culture with Pseudomonas sp. [Kawai 1985, Kawai 1983, Kawai 1980, Kawai 1986]; strains No.202 to 205; synergistic mixed culture with Pseudomonas sp. [Yamanaka 1989a]; strains No.202 to 205 [Yamanaka 1989b]
Protein in Pseudomonas sp.: synergistic mixed culture with Flavobacterium sp. [Kawai 1985, Kawai 1983, Kawai 1980, Kawai 1986]; strains No.42, 43, 101, 103; synergistic mixed culture with Flavobacterium sp. [Yamanaka 1989a]
Protein in Sphingopyxis terrae: studied in [Sugimoto 2001, Ohta 2006, Tani 2007]
Names used in Sphingopyxis terrae: PEGDH [Ohta 2006]; polyethylene glycol dehydrogenase [Ohta 2006]; alkan-1-ol dehydrogenase [Tani 2007]; alkan-1-ol:acceptor oxidoreductase [Tani 2007]; polyethylene glycol dehydrogenase (PEG-DH) [Tani 2007]
Protein in Ensifer sp. AS08: pegdh (Q2HXX0) [Liu 2013]
Names used in Ensifer sp. AS08: ethoxy chain nonylphenol dehydrogenase [Liu 2013]; NPEO-DH [Liu 2013]; polyethylene glycol dehydrogenase [Liu 2013]

References:
[Kawai 1985] Kawai, F.; Yamanaka, H.; Ameyama, M.; Shinagawa, E.; Matsushita, K.; Adachi, O. Identification of the prosthetic group and further characterization of a novel enzyme, polyethylne glycol dehydrogenase (1985), Agric. Biol. Chem., 49, 1071-1076.
[Kawai 1983] Kawai, F.; Kimura, T.; Tani, Y.; Yamada, H.; Ueno, T.; Fukami, H. Identification of reaction products of polyethylene glycol dehydrogenase (1983), Agric. Biol. Chem., 47, 1669-1671.
[Kawai 1980] Kawai, F.; Kimura, T.; Yoshiki, T.; Yamada, H.; Mamoru, K. Purification and characterization of polyethylene glycol dehydrogenase involved in the bacterial metabolism of polyethylene glycol (1980), Appl. Environ. Microbiol., 40, 701-705.
[Yamanaka 1989a] Yamanaka, H.; Kawai, F. Inducible or constitutive polyethylene glycol dehydrogenase involved in the aerobic metabolism of polyethylene glycol (1989), J. Ferment. Bioeng., 67, 300-302.
[Yamanaka 1989b] Yamanaka, H.; Kawai, F. Purification and characterization of constitutive polyethylene glycol (PEG) dehydrogenase of a PEG 4000-utilizing Flavobacterium sp. No. 203 (1989), J. Ferment. Bioeng., 67, 324-330.
[Kawai 1986] Kawai, F.; Yamanaka, H. Biodegradation of polyethylene glycol by symbiotic mixed culture (obligate mutualism) (1986), Arch. Microbiol., 146, 125-129.
[Sugimoto 2001] Sugimoto, M.; Tanabe, M.; Hataya, M.; Enokibara, S.; Duine, J.A.; Kawai, F. The first step in polyethylene glycol degradation by Sphingomonads proceeds via a flavoprotein alcohol dehydrogenase containing flavin adenine dinucleotide (2001), J. Bacteriol., 183, 6694-6698.
[Ohta 2006] Ohta, T.; Kawabata, T.; Nishikawa, K.; Tani, A.; Kimbara, K.; Kawai, F. Analysis of amino acid residues involved in catalysis of polyethylene glycol dehydrogenase from Sphingopyxis terrae, using three-dimensional molecular modeling-based kinetic characterization of mutants (2006), Appl. Environ. Microbiol., 72, 4388-4396.
[Tani 2007] Tani, A.; Charoenpanich, J.; Mori, T.; Takeichi, M.; Kimbara, K.; Kawai, F. Structure and conservation of a polyethylene glycol-degradative operon in sphingomonads (2007), Microbiology, 153, 338-346.
[Liu 2013] Liu, X.; Ohta, T.; Kawabata, T.; Kawai, F. Catalytic mechanism of short ethoxy chain nonylphenol dehydrogenase belonging to a polyethylene glycol dehydrogenase group in the GMC oxidoreductase family (2013), Int. J. Mol. Sci., 14, 1218-1231.